Reaction catalysed:
- dTDP-beta-L-evernosamine + 2 NADPH + 2 O2 + H(+) = dTDP-2,3,6-trideoxy-3-C-methyl-4-O-methyl-3-nitroso-beta-L-arabino-hexopyranose + 2 NADP(+) + 3 H2O
Rhea reactions: dTDP-beta-L-evernosamine + 2 NADPH + 2 O2 + H(+) = dTDP-2,3,6-trideoxy-3-C-methyl-4-O-methyl-3-nitroso-beta-L-arabino-hexopyranose + 2 NADP(+) + 3 H2O (RHEA:40555)
Cofactors recorded on its proteins: FAD (1)
Pathways recorded on its proteins:
- Antibiotic biosynthesis (1)

Swiss-Prot proteins (1 in 1 organisms):
- Micromonospora sp. (strain ATCC 39149 / NRRL 15099 / SCC 1413): evdC (C4RPA1)

This is EC 1.14.13.187, L-evernosamine nitrososynthase.
Class: Oxidoreductases (EC 1.-.-.-) > Acting on paired donors, with incorporation or reduction of molecular oxygen. The oxygen incorporated need not be derived from O2 (EC 1.14.-.-) > With NADH or NADPH as one donor, and incorporation of one atom of oxygen (EC 1.14.13.-)
Comments:
- Isolated from the bacterium Micromonospora carbonacea var. africana.
- The nitroso group is probably spontaneously oxidized to a nitro group giving dTDP-beta-L-evernitrose, which is involved in the biosynthesis of the antibiotic everninomycin.
- The reaction was studied using dTDP-beta-L-4-epi-vancosamine (dTDP-4-O-desmethyl-beta-L-evernitrosamine).
